Type: synthetic organic

Targets:
1. NAD(P) dependent 3-beta-hydroxysteroid dehydrogenase NSDHL [NSDHL] (inhibitor, binding; pKd 5.6; human; PMID 32140747)
2. NAD(P) dependent 3-beta-hydroxysteroid dehydrogenase NSDHL [NSDHL] (inhibitor, inhibition; pIC50 5.1; human; PMID 32140747)

Ligand: compound 9 [PMID: 32140747]